MNXR199176: canavanine-gamma-lyase

Reaction: L-canavanine (MNXM12052) = (2S)-2-amino-3-butenoate (MNXM13262) + N-hydroxyguanidine (MNXM1370631)
Mass and charge balanced.
EC numbers: 4.4.1.43 (canavanine-gamma-lyase)

The same reaction in each source database:
- KEGG R13112: Canavanine <=> Vinylglycine + N-Hydroxyguanidine
- MetaCyc RXN-23607: L-canavanine => vinylglycine + N-hydroxyguanidinium
